CD36: innate immunity interactions
Curated in InnateDB. Organism: Homo sapiens.

CD14 interacts with CD36 (physical association). fluorescent resonance energy transfer, monocyte, PMID 11745332
CD36 interacts with PTK2 (physical association). coimmunoprecipitation, amelanotic melanoma cell line, PMID 20037584
CD36 interacts with PXN (physical association). coimmunoprecipitation, amelanotic melanoma cell line, PMID 20037584
CTNNB1 interacts with CD36 (physical association). chromatin immunoprecipitation assay, macrophage, peripheral blood mononuclear cell, PMID 25721714
Complex of 3 interactors (physical association). coimmunoprecipitation, monocyte, peripheral blood, PMID 20037584
PPARG interacts with CD36 (physical association). chromatin immunoprecipitation assay, macrophage, peripheral blood mononuclear cell, PMID 25721714
TCF4 interacts with CD36 (physical association). chromatin immunoprecipitation assay, macrophage, peripheral blood mononuclear cell, PMID 25721714
WNT1 interacts with CD36 (physical association). anti bait coimmunoprecipitation, macrophage, peripheral blood mononuclear cell, PMID 25721714